Causal activity model. Organism: Homo sapiens.

1. protein serine/threonine kinase activity, enabled by CDK9 [PMID 14701750]
   input: NELFE [PMID 14701750]
   occurs in: nucleus [PMID 14701750]
   part of: negative regulation of protein localization to chromatin (part of positive regulation of transcription elongation by RNA polymerase II) [PMID 14701750]
   directly negatively regulates (-) step 4 (NELFE chromatin binding) [PMID 14701750]
2. histone H3K56 deacetylase activity, NAD-dependent, enabled by SIRT6 [PMID 30374165]
   occurs in: chromatin [PMID 30374165]
   part of: positive regulation of protein localization to chromatin (part of negative regulation of transcription by RNA polymerase II) [GO_REF:0000024]
   directly positively regulates (+) step 4 (NELFE chromatin binding) [GO_REF:0000024]
3. histone H3K9 deacetylase activity, NAD-dependent, enabled by SIRT6 [PMID 30374165]
   occurs in: chromatin [PMID 30374165]
   part of: positive regulation of protein localization to chromatin (part of negative regulation of transcription by RNA polymerase II) [GO_REF:0000024]
   directly positively regulates (+) step 4 (NELFE chromatin binding) [GO_REF:0000024]
4. chromatin binding, enabled by NELFE [PMID 14701750]
   occurs in: chromatin [PMID 14701750]
   part of: transcription pausing by RNA polymerase II [PMID 14701750]

Gene products: CDK9, NELFE, SIRT6

Model: Phosphorylation of NELFE by CDK9 and regulation of chromatin-binding by SIRT6 (Human)